Alpha-6-alpha-14-glucans (cpd36658) in ModelSEED biochemistry

formula C30H50O26R2, charge 0; SMILES *O[C@H]1O[C@H](CO)[C@@H](O[C@H]2O[C@H](CO[C@H]3O[C@H](CO)[C@@H](O)[C@H](O)[C@H]3O)[C@@H](O[C@H]3O[C@H](CO)[C@@H](O[C@H]4O[C@H](CO)[C@@H](O*)[C@H](O)[C@H]4O)[C@H](O)[C@H]3O)[C@H](O)[C@H]2O)[C@H](O)[C@H]1O

Synonyms: a (1,6)-alpha-D-glucosyl-(1,4)-alpha-glucan

MetaCyc Alpha-6-alpha-14-glucans

Formed in:
- 1-4-alpha-D-Glucan <=> Alpha-6-alpha-14-glucans (rxn45117)
- (nothing) <=> Alpha-6-alpha-14-glucans (rxn47696, EC 2.4.1.24)
Consumed in:
- Alpha-6-alpha-14-glucans <=> Amylopectin (rxn44453)